Protein lipoylation via endogenous pathway in Xenopus tropicalis (Western clawed frog) (Silurana tropicalis)

Class: Protein modification

Sub-pathway: protein N(6)-(lipoyl)lysine from octanoyl-[acyl-carrier-protein]
Step 1 of 2: Octanoyl-[acyl-carrier-protein]:protein N-octanoyltransferase LIPT2, mitochondrial, gene lipt2, UniProt Q0VFH3, EC 2.3.1.181
  octanoyl-[ACP] + L-lysyl-[protein] => N(6)-octanoyl-L-lysyl-[protein] + holo-[ACP] + H(+) [RHEA:17665]
  Location: Mitochondrion
